10 reactions in ModelSEED biochemistry, ordered through shared intermediates.

1. unnamed reaction (rxn41075): NAD + (3R)-hydroxy-5-trans-dodecenoyl-CoA <=> NADH + H+ + (5E)-3-oxo-dodec-5-enoyl-CoA. EC 1.1.1.M19; dG'0 6.4 +/- 0.3 kcal/mol (eQuilibrator)
2. unnamed reaction (rxn42813): Acetyl-CoA + (3E)-dec-3-enoyl-CoA <=> CoA + (5E)-3-oxo-dodec-5-enoyl-CoA. dG'0 7.4 +/- 0.4 kcal/mol (eQuilibrator)
3. unnamed reaction (rxn41168): 2 H2O + 2 NAD + 2 O2 + 2 CoA + 9-cis, 11-trans-octadecadienoyl-CoA => 2 NADH + 2 Acetyl-CoA + 2 H2O2 + 2 H+ + 5-cis, 7-trans-tetradecadienoyl-CoA
4. unnamed reaction (rxn44515): Acetyl-CoA + (3Z,5E)-dodeca-3,5-dienoyl-CoA <=> CoA + 5-cis, 7-trans-3-oxo-tetradecadienoyl-CoA. dG'0 7.4 +/- 0.4 kcal/mol (eQuilibrator)
5. unnamed reaction (rxn42038): NAD + (3R)-hydroxy- 5-cis, 7-trans-tetradecadienoyl-CoA <=> NADH + H+ + 5-cis, 7-trans-3-oxo-tetradecadienoyl-CoA. dG'0 6.4 +/- 0.3 kcal/mol (eQuilibrator)
6. unnamed reaction (rxn41878): (3Z,5E)-dodeca-3,5-dienoyl-CoA <=> (2E,5E)-dodeca-2,5-dienoyl-CoA. dG'0 0.0 +/- 0.0 kcal/mol (eQuilibrator)
7. unnamed reaction (rxn47453): (3R)-hydroxy-5-trans-dodecenoyl-CoA <=> H2O + (2E,5E)-dodeca-2,5-dienoyl-CoA. dG'0 0.6 +/- 0.4 kcal/mol (eQuilibrator)
8. unnamed reaction (rxn43885): (3R)-hydroxy- 5-cis, 7-trans-tetradecadienoyl-CoA <=> H2O + 2-trans, 5-cis, 7-trans-tetradecatrienoyl-CoA. dG'0 0.6 +/- 0.4 kcal/mol (eQuilibrator)
9. unnamed reaction (rxn44585): (3E)-dec-3-enoyl-CoA <=> (2E)-Decenoyl-CoA. dG'0 0.0 +/- 0.0 kcal/mol (eQuilibrator)
10. unnamed reaction (rxn45678): O2 + 5-cis, 7-trans-tetradecadienoyl-CoA => H2O2 + 2-trans, 5-cis, 7-trans-tetradecatrienoyl-CoA

These steps belong to the MetaCyc pathway 9-cis, 11-trans-octadecadienoyl-CoA degradation (isomerase-dependent, yeast).
Classes: Fatty Acid Degradation; Fatty Acid and Lipid Degradation; Degradation/Utilization/Assimilation